Relations of Homo sapiens estriol 16-O-(beta-D-glucuronide) in Recon X, through Pathway Commons
These relations were computed from reaction records, so a cited paper may support only one of the underlying steps.

estriol 16-O-(beta-D-glucuronide) is produced from UDP-alpha-D-glucuronate(3-) [PMID 8333863, 9295054, 11300766, 15117964]; estriol [PMID 8333863, 9295054, 11300766, 15117964].